cob(II)yrinate a,c-diamide-[corrinoid adenosyltranferase] (cpd34658) in ModelSEED biochemistry

formula C45H56CoN6O12R, charge -4; SMILES *.CC1=C2[N]3[C@H]([C@H](CC(=O)[O-])[C@@]2(C)CCC(=O)[O-])[C@]2(C)[N+]4=C(C(C)=C5[N+]6=C(C=C7[N+](=C1[C@@H](CCC(=O)[O-])C7(C)C)[Co-2]364)[C@@H](CCC(=O)[O-])[C@]5(C)CC(N)=O)[C@@H](CCC(=O)[O-])[C@]2(C)CC(N)=O

MetaCyc CPD-20908

Formed in:
- Cob(II)yrinate diamide + RH <=> cob(II)yrinate a,c-diamide-[corrinoid adenosyltranferase] (rxn45538)
Consumed in:
- Reduced-Flavoproteins + 2 cob(II)yrinate a,c-diamide-[corrinoid adenosyltranferase] <=> 3 H+ + Oxidized-Flavoproteins + 2 cob(I)yrinate a,c-diamide-[corrinoid adenosyltranferase] (rxn43649)